Di- and trinitrophenol degradation pathways
Nitroaromatic Compounds, from Synthesis to Biodegradation. Kou-San Ju, et al. Microbiol Mol Biol Rev. 2010 Jun;74(2):250-272. PMC2884413, F12

Di- and trinitrophenol degradation pathways. (A) 2,6-Dinitrophenol degradation pathway; (B) 2,4-dinitrophenol and picric acid (2,4,6-trinitrophenol) degradation pathways.
